glycine biosynthesis

Organism: Arabidopsis thaliana
Source: AraCyc 15.0

Identifier: GLYSYN2-PWY
Pathway class: Glycine Biosynthesis
Linked pathways: glyoxylate -> photorespiration; L-threonine -> L-threonine biosynthesis; L-serine -> L-serine biosynthesis
Evidence: experimental
References: PMID 10806255, 17172352, 11309139, 12631323, 12529529

Summary:
In plants, glycine can be generated from at least three routes. One involves serine hydroxymethyltransferase. Serine hydroxymethyltransferase catalyzes a reversible reaction, the interconversion of serine and glycine. The reaction equilibrium slightly favors glycine production. In leaves, during photorespiration when the high concentration of glycine is produced, the reaction is driven towards serine biosynthesis. In roots and other non-photorespiratory tissues, the enzyme more likely contributes to glycine biosynthesis. The Arabidopsis genome has at least five predicted serine hydroxymethyltransferase genes. Two of them have mitochondrial targeting signals, and the other three don't have any organelle targeting signals and probably cytosolic[PMID 10806255]. However, their molecular functions and in vivo roles remain to be characterized.

Another route of glycine biosynthesis is via threonine aldolase, which converts threonine to glycine and acetaldehyde. There are two genes in Arabidopsis encoding functional threonine aldolase. Knock-out mutants of THA1 have a 50-fold buildup of threonine and a 50% decrease of glycine content in seedlings. Knock-out mutants of THA2 is lethal. The THA2 mutant can be rescued by overproduction of threonine deaminase, another route of threonine degradation, indicating that over-accumulation of threonine rather than the decrease of glycine causes the lethal phenotype. It also indicates that glycine production via the threonine aldolase route is not essential in Arabidopsis[PMID 17172352]. 

Glycine can also be produced from glyoxylate by glyoxylate aminotransferase. There are at least two distinct types of glyoxylate aminotransferase activities in plants. One has primarily serine:glyoxylate aminotransferase activity, the other exhibits primarily glutamate:glyoxylate aminotransferase activity. In Arabidopsis, a single gene, AGT1, encodes the former enzyme, whereas two genes AOAT1 (GGAT1) and AOAT2 (GGAT2) are responsible for the later enzyme activity. Mutations of AGT1 or AOAT1 indicate that both genes are important for photorespiration in the peroxisome[PMID 11309139, 12631323].

Reactions in order:
1. L-glutamate + glyoxylate <=> 2-oxoglutarate + glycine (EC 2.6.1.4; GLYCINE-AMINOTRANSFERASE-RXN)
   enzyme: glycine transaminase, encoded by AOAT2 (AT1G70580.1); Km L-glutamate 3320 µM, glyoxylate 140 µM; located in peroxisome; evidence: computational, experimental, PMID 12631323, 12529529
   enzyme: glycine transaminase, encoded by AOAT1 (AT1G23310.1); Km L-glutamate 1970 µM, glyoxylate 210 µM; located in peroxisome; evidence: experimental, PMID 12631323, 12529529
   enzyme: glyoxylate aminotransferase, encoded by AGT1 (AT2G13360.1); evidence: experimental, PMID 11309139. Note: The cDNA encoding the alanine : glyoxylate aminotransferase (AGT1) has been isolated from Arabidopsis thaliana. The gene was recombinant expressed in E. coli and its molecular function, the transamination of glyoxalate using the preferred donor serine confirmed. However, the enzyme could use multiple substrates. The subcellular location was found to be in peroxisomes in agreement with the deduced function in photorespiration [PMID 11309139].
2. glyoxylate + L-serine <=> hydroxypyruvate + glycine (EC 2.6.1.45; SERINE-GLYOXYLATE-AMINOTRANSFERASE-RXN)
   enzyme: serine:glyoxylate aminotransferase, encoded by AGT1 (AT2G13360.1); Km L-serine 1520 µM, glyoxylate 110 µM; located in peroxisome; evidence: experimental, PMID 11309139
3. L-threonine => acetaldehyde + glycine (EC 4.1.2.48, 4.1.2.5; THREONINE-ALDOLASE-RXN)
   enzyme: threonine aldolase, encoded by THA1 (AT1G08630.1); Km L-threonine 7100 µM; evidence: experimental, PMID 17172352
   enzyme: threonine aldolase, encoded by THA2 (AT3G04520.1); Km L-threonine 3800 µM; evidence: computational, experimental, PMID 17172352
4. L-serine + a tetrahydrofolate <=> glycine + a 5,10-methylenetetrahydrofolate + H2O (EC 2.1.2.1; GLYOHMETRANS-RXN)
   enzyme: glycine hydroxymethyltransferase, encoded by AT4G32520.1, AT4G13930.1, AT5G26780.2, AT4G13890.1, AT1G22020.1, AT1G36370.1; evidence: computational
   enzyme: serine hydroxymethyltransferase, encoded by AT4G37930.1; evidence: author statement, computational, experimental, PMID 9232907, 16661733
   enzyme: serine hydroxymethyltransferase, gene not recorded; located in mitochondrion; evidence: experimental, PMID 15888445, 8480361, 11087421, 2201683, 1536856. Note: Serine hydroxymethyltransferase (SHMT) catalyzes the reversible conversion of 5,10-methylene-tetrahydrofolate and glycine to form serine and tetrahydrofolate. It was demonstrated that this enzyme possesses a second catalytic activity converting 5,10-methenyl-tetrahydrofolate to 5-formyl-tetrahydrofolate in the presence of glycine as shown for isolated SHMT from rabbit liver and E. coli [PMID 2201683] [PMID 1536856]. The SHMT prefers polyglutamylated substrates (Km = 40 uM) to monoglutamylated substrates (140 uM). This enzyme is thought to be the main catalyst for 5-formyl-tetrahydrofolate (5-CHO-THF) formation in plants. The role of 5-CHO-THF in the C1-metabolism still remains to be solved. 5-CHO-THF is the most stable natural folate and the only one that does not serve as a cofactor in one-carbon metabolism. Instead, 5-CHO-THF is a potent inhibitor of SHMT and most other folatedependent enzymes in vitro and thought to be regulated by 5-formyltetrahydrofolate cycloligase during photorespiration [PMID 8480361] [PMID 15888445].

Genes (12): AOAT2, GGT1, AGT, THA1, THA2, SHM3, SHM1, SHM4, SHM2, EDA36, SHM6, SHM7
